Organism: Pseudomonas aeruginosa PAO1
Location: Cell inner membrane; Multi-pass membrane protein; Periplasmic side
General function: Involved in oxidoreductase activity, acting on CH-OH group of donors
Specific function: GDH is probably involved in energy conservation rather than in sugar metabolism

Reactions
b-D-Glucose + a ubiquinone => Gluconolactone + a ubiquinol

Metabolites
b-D-Glucose; D-Glucose; Gluconic acid; Gluconolactone; Hydrogen ion; Pyrroloquinoline quinone; Ubiquinol-1; Ubiquinol-8; Ubiquinone-1; Ubiquinone-10; Ubiquinone-8; Water

Gene Ontology
Component: cell part; integral to membrane; intrinsic to membrane; membrane part; outer membrane-bounded periplasmic space; periplasmic space
Function: binding; catalytic activity; cofactor binding; oxidoreductase activity; oxidoreductase activity, acting on CH-OH group of donors; quinone binding
Process: metabolic process; oxidation reduction

Protein: Quinoprotein glucose dehydrogenase (gcd, PA2290); also called Glucose dehydrogenase [pyrroloquinoline-quinone]